Pathway figure: Proposed hypothetical model of the mini-dystrophin reduction effect on PLC activity
Paper: Mini-dystrophin Expression Down-regulates Overactivation of G Protein–mediated IP3 Signaling Pathway in Dystrophin-deficient Muscle Cells. Haouaria Balghi, et al. J Gen Physiol. 2006 Feb;127(2):171-182. PMC2151485, F7

Caption: A proposed hypothetical model of the mini-dystrophin reduction effect on PLC activity. (A) During depolarization, the activation of DHPRs, followed by calcium release from RYRs (described as fast) would also stimulate PLC through Gi protein (). The IP3, produced from the PLC activity, reaches IP3Rs from the SR and leads to calcium release (slow). (B) The presence of the mini-dystrophin protein would repress the activity of PLC via the Gi protein and consequently reduce the slow release from IP3 receptors.
